A biosynthetic gene cluster
Organism: Penicillium polonicum (NCBI taxon 60169)
Biosynthetic class: PKS
Locus: MDYM01000002.1, positions 1232478-1263428. Evidence linking the locus to the compound: Knock-out studies
Annotation: completeness unknown, quality questionable.

Genes, in cluster order
- PENPOL_c002G07872 (OQD69144.1; 805 aa, - strand): hypothetical protein. predicted role: other
- PENPOL_c002G01780 (OQD68888.1; 228 aa, + strand): hypothetical protein
- PENPOL_c002G07909 (OQD69870.1; 385 aa, + strand): hypothetical protein. predicted role: other
- PENPOL_c002G01858 (OQD69720.1; 367 aa, - strand): hypothetical protein
- PENPOL_c002G07307 (OQD69071.1; 538 aa, + strand): hypothetical protein. predicted role: biosynthetic, additional; domains p450
- PENPOL_c002G03804 (OQD69647.1; 2566 aa, + strand): hypothetical protein. predicted role: biosynthetic; domain order PKS_KS(Iterative-KS) - PKS_AT - PKS_DH - cMT - PKS_KR - PKS_PP
- PENPOL_c002G07024 (OQD68940.1; 730 aa, - strand): hypothetical protein
- PENPOL_c002G03902 (OQD69889.1; 111 aa, - strand): hypothetical protein
- PENPOL_c002G01050 (OQD69759.1; 214 aa, + strand): hypothetical protein
- PENPOL_c002G05667 (OQD69357.1; 433 aa, + strand): hypothetical protein

References: PMID 34093475, doi:10.3389/fmicb.2021.660871, doi:10.1016/j.tox.2006.11.049

This cluster makes verrucosidin (MIBiG BGC0002745).

Compounds
- verrucosidin: SMILES COC1=C(C)C(=O)OC([C@]2(C)O[C@H]2/C(C)=C/C(C)=C/[C@]2(C)O[C@H](C)[C@@]3(C)O[C@@H]23)=C1C; bioactivity: cytotoxic at 50.0 nanomolar; database ids pubchem:6437365, npatlas:NPA032775